Reaction: 3'-Dephospho-ethyldethia-CoA + ATP = Ethyldethia-coenzyme A + ADP
Not balanced or not checked.

The same reaction in each source database:
- SABIO-RK: ATP + 3'-Dephospho-ethyldethia-CoA = ADP + Ethyldethia-coenzyme A

Names: dephospho-CoA kinase
EC numbers: 2.7.1.24 (dephospho-CoA kinase)
Source identifiers: SABIO-RK 13040
MetaNetX MNXR131703
